ASI3 (SGD:S000004953)
GO-CAM causal activity model. Organism: Saccharomyces cerevisiae S288C.

Annotated activities:
- ASI3 acts in ubiquitin-dependent protein catabolic process (input ERG11) [PMID 25236469]
- ASI3 acts in ubiquitin-dependent protein catabolic process [PMID 11454748]
- ASI3 acts in proteasome-mediated ubiquitin-dependent protein catabolic process (input STP1) [PMID 25253722]
- ASI3 acts in cellular response to amino acid stimulus [PMID 17085444]
- ASI3 has ubiquitin-protein transferase activity [PMID 11454748]
- ASI3 has zinc ion binding [PMID 30358795]
Other statements:
- ASI3 (located in nuclear inner membrane) [PMID 17085444]
- ASI3 (located in nuclear periphery) [PMID 26928762]
- ASI3 (part of Asi complex) [PMID 25236469]